Reaction: 7-hydroxy-4'5'-dimethoxyisoflavone (MNXM10420) + S-adenosyl-L-homocysteine (MNXM1102167) = S-adenosyl-L-methionine (MNXM1363767) + calycosin (MNXM1815)
Mass and charge balanced.
Compounds:
- 7-hydroxy-4'5'-dimethoxyisoflavone (MNXM10420; metacycM:CPD-9530), C17H14O5, charge 0, SMILES COC1=C(OC)C=C(C2=COC3=CC(O)=CC=C3C2=O)C=C1
- S-adenosyl-L-homocysteine (MNXM1102167; chebi:57856), C14H20N6O5S, charge 0, SMILES NC1=NC=NC2=C1N=CN2[C@@H]1O[C@H](CSCC[C@H]([NH3+])C(=O)[O-])[C@@H](O)[C@H]1O
- S-adenosyl-L-methionine (MNXM1363767; chebi:59789), C15H23N6O5S, charge 1, SMILES C[S+](CC[C@H]([NH3+])C(=O)[O-])C[C@H]1O[C@@H](N2C=NC3=C2N=CN=C3N)[C@H](O)[C@@H]1O
- calycosin (MNXM1815; chebi:77992), C16H11O5, charge -1, SMILES COC1=C(O)C=C(C2=COC3=C(C=CC([O-])=C3)C2=O)C=C1

The same reaction in each source database:
- MetaCyc: S-adenosyl-L-methionine + calycosin => S-adenosyl-L-homocysteine + 7-hydroxy-4'5'-dimethoxyisoflavone + H+
- ModelSEED: S-Adenosyl-L-methionine + Calycosin = S-Adenosyl-homocysteine + H+ + 7-hydroxy-4'5'-dimethoxyisoflavone

Names: RXN-9052.c
EC numbers: 2.1.1; 2.1.1.-
Source identifiers: MetaCyc RXN-9052, ModelSEED rxn25331
MetaNetX MNXR122607
